# Poly [ADP-ribose] polymerase 14 (gene PARP14, UniProt Q460N5, HMDBP08870, locus 3q21.1); also called B aggressive lymphoma protein 2, PARP-14, ADP-ribosyltransferase diphtheria toxin-like 8, ARTD8

Organism: Homo sapiens
EC: 2.4.2.-
Location: Nucleus; Cytoplasm
General function: Involved in NAD+ ADP-ribosyltransferase activity
Specific function: Enhances STAT6-dependent transcription (By similarity). Has ADP-ribosyltransferase activity.
Domains: PARP (PF00644), A1pp; (PF01661), WWE (PF02825)

## Reactions
NAD+(ADP-D-ribosyl)(n)-acceptor = Niacinamide + (ADP-D-ribosyl)(n + 1)-acceptor (experimental data)

## Associated metabolites
NAD; Niacinamide

## Gene Ontology
Biological process: transcription, DNA-dependent; regulation of transcription, DNA-dependent
Cellular component: nucleus; plasma membrane; cytoplasm
Function: transferase activity, transferring pentosyl groups; nad+ adp-ribosyltransferase activity; transferase activity, transferring glycosyl groups; transferase activity; catalytic activity
Molecular function: NAD+ ADP-ribosyltransferase activity

## References
PMID 14702039, PMID 10574462, PMID 16061477